CHKB-DT (Homo sapiens): relations recorded in Comparative Toxicogenomics Database

CHKB-DT is affected by CH-223191 [PMID 28655636]; aflatoxin B1 [PMID 27153756]; birabresib [PMID 35486664]; cisplatin [PMID 27392435]; methotrexate [PMID 24449571]; valproic acid [PMID 29154799].